A compound

## Properties
Formula: C14H8Cl3NO5
Exact mass: 374.9468
Mol weight: 376.576

This compound is MC-3761.
KEGG compound C11067

## Cross-references
PubChem: 13249
ChEBI: 6612
NIKKAJI: J2.788.474A
